Type: protein
Organism: Homo sapiens

Targets:
[this protein] up-regulates GABARAP by binding. PMID 19250911
[this protein] up-regulates GABARAPL1 by binding. PMID 19250911
[this protein] up-regulates GABARAPL2 by binding. PMID 19250911
[this protein] up-regulates MAP1LC3A by binding. PMID 19250911
[this protein] up-regulates SQSTM1 by binding. PMID 19250911

Regulator: NBR1
Identifier: Q14596
Protein name: Next to BRCA1 gene 1 protein